RHEA:58896: 4-hydroxybutyrate--CoA ligase (ADP-forming)

Enzyme classification: EC 6.2.1.56, 4-hydroxybutyrate--CoA ligase (ADP-forming)
Equation: 4-hydroxybutanoate + ATP + CoA = 4-hydroxybutanoyl-CoA + ADP + phosphate
Left side:
- 4-hydroxybutanoate [4-hydroxybutyrate]: CHEBI:16724; formula C4H7O3, charge -1; SMILES O=C([O-])CCCO
- ATP [ATP(4−)]: CHEBI:30616; formula C10H12N5O13P3, charge -4; SMILES Nc1ncnc2c1ncn2[C@@H]1O[C@H](COP(=O)([O-])OP(=O)([O-])OP(=O)([O-])[O-])[C@@H](O)[C@H]1O
- CoA [coenzyme A(4−)]: CHEBI:57287; formula C21H32N7O16P3S, charge -4; SMILES CC(C)(COP(=O)([O-])OP(=O)([O-])OC[C@H]1O[C@@H](n2cnc3c(N)ncnc32)[C@H](O)[C@@H]1OP(=O)([O-])[O-])[C@@H](O)C(=O)NCCC(=O)NCCS
Right side:
- 4-hydroxybutanoyl-CoA [4-hydroxybutyryl-CoA(4−)]: CHEBI:58574; formula C25H38N7O18P3S, charge -4; SMILES CC(C)(COP(=O)([O-])OP(=O)([O-])OC[C@H]1O[C@@H](n2cnc3c(N)ncnc32)[C@H](O)[C@@H]1OP(=O)([O-])[O-])[C@@H](O)C(=O)NCCC(=O)NCCSC(=O)CCCO
- ADP [ADP(3−)]: CHEBI:456216; formula C10H12N5O10P2, charge -3; SMILES Nc1ncnc2c1ncn2[C@@H]1O[C@H](COP(=O)([O-])OP(=O)([O-])[O-])[C@@H](O)[C@H]1O
- phosphate [hydrogenphosphate]: CHEBI:43474; formula HO4P, charge -2; SMILES O=P([O-])([O-])O
Reaction SMILES (left to right): O=C([O-])CCCO.NC1=NC=NC2=C1N=CN2[C@@H]1O[C@H](COP(=O)([O-])OP(=O)([O-])OP(=O)([O-])[O-])[C@@H](O)[C@H]1O.CC(C)(COP(=O)([O-])OP(=O)([O-])OC[C@H]1O[C@@H](N2C=NC3=C2N=CN=C3N)[C@H](O)[C@@H]1OP(=O)([O-])[O-])[C@@H](O)C(=O)NCCC(=O)NCCS>>CC(C)(COP(=O)([O-])OP(=O)([O-])OC[C@H]1O[C@@H](N2C=NC3=C2N=CN=C3N)[C@H](O)[C@@H]1OP(=O)([O-])[O-])[C@@H](O)C(=O)NCCC(=O)NCCSC(=O)CCCO.NC1=NC=NC2=C1N=CN2[C@@H]1O[C@H](COP(=O)([O-])OP(=O)([O-])[O-])[C@@H](O)[C@H]1O.O=P([O-])([O-])O
Status: approved, chemically balanced.
Cross-references: KEGG R10758

Enzymes curated in Swiss-Prot (1 proteins, 1 organisms):
- Nitrosopumilus maritimus (strain SCM1): Nmar_0206, 4-hydroxybutyrate--CoA ligase [ADP-forming] (A9A1Y1; experimental; PMID:24843170)

Literature: PMID:24843170
